Transcription factor: ING4 (inhibitor of growth family member 4)
Species: Homo sapiens
Database: TRRUST v2
Content: regulatory links found by sentence-based text mining and checked by hand

Activated targets (6):
- ARL6IP5 (ARF like GTPase 6 interacting protein 5): PMID 24157826
- BAX (BCL2 associated X, apoptosis regulator): PMID 20707719
- CASP3 (caspase 3): PMID 19895734
- CDKN1A (cyclin dependent kinase inhibitor 1A): PMID 15882981, 20707719
- CDKN1B (cyclin dependent kinase inhibitor 1B): PMID 20707719, 18399550
- TP53 (tumor protein p53): PMID 19895734

Repressed targets (9):
- ANGPT1 (angiopoietin 1): PMID 20707719
- BCL2 (BCL2 apoptosis regulator): PMID 19895734, 20707719
- CCND1 (cyclin D1): PMID 18399550
- CXCL8 (C-X-C motif chemokine ligand 8): PMID 17848618, 20707719
- NGF (nerve growth factor): PMID 22078444
- NTRK1 (neurotrophic receptor tyrosine kinase 1): PMID 22078444
- PTGS2 (prostaglandin-endoperoxide synthase 2): PMID 18399550
- SKP2 (S-phase kinase associated protein 2): PMID 18399550
- SPP1 (secreted phosphoprotein 1): PMID 17848618
